Compound: Isotenulin
KEGG compound C09487

[Properties]
- Formula: C17H22O5
- Exact mass: 306.1467
- Mol weight: 306.35

[Classification]
- Phytochemical compounds > Terpenoids > Sesquiterpenoids (C15) > Pseudoguaianolide

[Cross-references]
- CAS: 10092-04-3
- PubChem: 11678
- KNApSAcK: C00003309
- NIKKAJI: J14.853I
